BioModels BIOMD0000000491: Pathak2013 - MAPK activation in response to various abiotic stresses

Organism: Viridiplantae
Publication: PMID 23847397
Annotated as: GO:0071214, GO:0006950, GO:0000165

Pathak2013 - MAPK activation in response to various abiotic stresses
MAPK activation mechanism in response to various abiotic stress conditions, such as cold, salt, drought, H2O2, heavy metal and ethylene, in plants
This model is described in the article:
Modeling of the MAPK machinery activation in response to various abiotic and biotic stresses in plants by a system biology approach.
Pathak RK, Taj G, Pandey D, Arora S, Kumar A.
Bioinformation 2013; 9(9): 443-449
Abstract:
Mitogen-Activated Protein Kinases (MAPKs) cascade plays an important role in regulating plant growth and development, generating cellular responses to the extracellular stimuli. MAPKs cascade mainly consist of three sub-families i.e. mitogen-activated protein kinase kinase kinase (MAPKKK), mitogen-activated protein kinase kinase (MAPKK) and mitogen activated protein kinase (MAPK), several cascades of which are activated by various abiotic and biotic stresses. In this work we have modeled the holistic molecular mechanisms essential to MAPKs activation in response to several abiotic and biotic stresses through a system biology approach and performed its simulation studies. As extent of abiotic and biotic stresses goes on increasing, the process of cell division, cell growth and cell differentiation slow down in time dependent manner. The models developed depict the combinatorial and multicomponent signaling triggered in response to several abiotic and biotic factors. These models can be used to predict behavior of cells in event of various stresses depending on their time and exposure through activation of complex signaling cascades.

Compartments: default (size 1) GO:0005623; Cytosol (size 1) GO:0005829; Nucleus (size 1) GO:0005634

Species
- Cold: symbol s1; simple molecule; in default; initial 0.5
- Salt: symbol s2; simple molecule; in default; initial 0.5; CHEBI:26710
- Drought: symbol s3; simple molecule; in default; initial 0.5; GO:0042631
- H2O2: symbol s4; simple molecule; in default; initial 0.5; CHEBI:16240
- Heavy Metal: symbol s5; simple molecule; in default; initial 0.5; GO:0071248
- Ethylene: symbol s6; simple molecule; in default; initial 0.5; CHEBI:18153
- RLKs: symbol s7; protein; in Cytosol; initial 0.8; UniProt Q9LVI6 RLK902
- LRR: symbol s8; protein; in Cytosol; initial 0.8; UniProt C0LGN2 LRR-RLK
- CRKs: symbol s9; protein; in Cytosol; initial 0.8; UniProt Q9FIM9 CRK4
- LecRK2: symbol s10; protein; in Cytosol; initial 0.8; UniProt Q9FIF1 LECRK21
- ETR1: symbol s11; protein; in Cytosol; initial 0.8; UniProt P49333 ETR1
- ETR2: symbol s12; protein; in Cytosol; initial 0.8; UniProt Q0WPQ2 ETR2
- MAPKKK [Cytosol]: symbol s13; protein; initial 1; UniProt Q9C5H5 MAPKKK5
- MAPKKK (phosphorylated) [Cytosol]: symbol s14; protein; initial 1; UniProt Q9C5H5 MAPKKK5
- MAPKKK1 (phosphorylated): symbol s15; protein; in Cytosol; initial 1; UniProt Q13233 MAP3K1
- CTR1: symbol s16; protein; in Cytosol; initial 1; UniProt Q05609 CTR1
- MAPKK [Cytosol]: symbol s17; protein; initial 1; UniProt Q94A06 MKK1
- MAPKK (phosphorylated) [Cytosol]: symbol s18; protein; initial 1; UniProt Q94A06 MKK1
- MAPK [Cytosol]: symbol s27; protein; initial 1; UniProt Q39023 MPK3
- MAPK (phosphorylated) [Cytosol]: symbol s28; protein; initial 1; UniProt Q39023 MPK3
- MAPKK1 (phosphorylated): symbol s19; protein; in Cytosol; initial 1; UniProt Q94A06 MKK1
- MAPKK2 (phosphorylated): symbol s20; protein; in Cytosol; initial 1; UniProt Q9S7U9 MKK2
- MAPKK3 (phosphorylated): symbol s21; protein; in Cytosol; initial 1; UniProt P46734 MAP2K3
- MAPKK4 (phosphorylated): symbol s22; protein; in Cytosol; initial 1; UniProt P45985 MAP2K4
- MAPKK5 (phosphorylated): symbol s23; protein; in Cytosol; initial 1; UniProt Q13163 MAP2K5
- MAPKK6 (phosphorylated): symbol s24; protein; in Cytosol; initial 1; UniProt P52564 MAP2K6
- MAPKK7 (phosphorylated): symbol s25; protein; in Cytosol; initial 1; UniProt O14733 MAP2K7
- MAPKK9 (phosphorylated): symbol s26; protein; in Cytosol; initial 1; UniProt Q02750 MAP2K1
- MAPK2 (phosphorylated): symbol s29; protein; in Cytosol; initial 1; UniProt H9D0Z7
- MAPK3 (phosphorylated): symbol s30; protein; in Cytosol; initial 1; UniProt Q39023 MPK3
- MAPK4 (phosphorylated): symbol s31; protein; in Cytosol; initial 1; UniProt P31152 MAPK4
- MAPK6 (phosphorylated): symbol s32; protein; in Cytosol; initial 1; UniProt Q39026 MPK6
- WRKY1 [Nucleus]: symbol s33; protein; initial 1.2; UniProt Q9SI37 WRKY1
- WRKY1 (phosphorylated) [Nucleus]: symbol s34; protein; initial 1.2; UniProt Q9SI37 WRKY1
- WRKY12 [Nucleus]: symbol s35; protein; initial 1.2; UniProt Q93WY4 WRKY12
- WRKY12 (phosphorylated) [Nucleus]: symbol s36; protein; initial 1.2; UniProt Q93WY4 WRKY12
- WRKY8 [Nucleus]: symbol s37; protein; initial 1.2; UniProt Q9FL26 WRKY8
- WRKY8 (phosphorylated) [Nucleus]: symbol s38; protein; initial 1.2; UniProt Q9FL26 WRKY8
- WRKY25 [Nucleus]: symbol s39; protein; initial 1.2; UniProt O22921 WRKY25
- WRKY25 (phosphorylated) [Nucleus]: symbol s40; protein; initial 1.2; UniProt O22921 WRKY25
- WRKY22 [Nucleus]: symbol s41; protein; initial 1.2; UniProt O04609 WRKY22
- WRKY22 (phosphorylated) [Nucleus]: symbol s42; protein; initial 1.2; UniProt O04609 WRKY22
- WRKY29 [Nucleus]: symbol s43; protein; initial 1.2; UniProt Q9SUS1 WRKY29
- WRKY29 (phosphorylated) [Nucleus]: symbol s44; protein; initial 1.2; UniProt Q9SUS1 WRKY29
- WRKY33 [Nucleus]: symbol s45; protein; initial 1.2; UniProt Q8S8P5 WRKY33
- WRKY33 (phosphorylated) [Nucleus]: symbol s46; protein; initial 1.2; UniProt Q8S8P5 WRKY33
- WRKY28 [Nucleus]: symbol s47; protein; initial 1.2; UniProt Q8VWJ2 WRKY28
- WRKY28 (phosphorylated) [Nucleus]: symbol s48; protein; initial 1.2; UniProt Q8VWJ2 WRKY28
- MYB2 [Nucleus]: symbol s49; protein; initial 1.5; UniProt Q39028
- MYB2 (phosphorylated) [Nucleus]: symbol s50; protein; initial 1.5; UniProt Q39028
- MYB4 [Nucleus]: symbol s51; protein; initial 1.5; UniProt Q9SZP1 MYB4
- MYB4 (phosphorylated) [Nucleus]: symbol s52; protein; initial 1.5; UniProt Q9SZP1 MYB4
- MYB44: symbol s53; protein; in Nucleus; initial 1.5; UniProt Q9FDW1 MYB44
- NAC: symbol s54; protein; in Nucleus; initial 1.8; UniProt Q0WV96 NAC001
- bZIP: symbol s55; protein; in Nucleus; initial 2; UniProt Q9FGX2 BZIP1
- AP2: symbol s56; protein; in Nucleus; initial 2.2; UniProt B2CT00
- Response: symbol s57; phenotype; in default; initial 2.5; GO:0033554

Reactions
1. re1: Cold <=> RLKs
   rate = kass_re1 * s1 - kdiss_re1 * s7
2. re2: Salt <=> RLKs
   rate = kass_re2 * s2 - kdiss_re2 * s7
3. re3: Salt <=> LRR
   rate = kass_re3 * s2 - kdiss_re3 * s8
4. re4: Salt <=> CRKs
   rate = kass_re4 * s2 - kdiss_re4 * s9
5. re5: Ethylene <=> ETR2
   rate = kass_re5 * s6 - kdiss_re5 * s12
6. re6: Ethylene <=> ETR1
   rate = kass_re6 * s6 - kdiss_re6 * s11
7. re7: Ethylene <=> LecRK2
   rate = kass_re7 * s6 - kdiss_re7 * s10
8. re8: Drought <=> CRKs
   rate = kass_re8 * s3 - kdiss_re8 * s9
9. re9: Drought <=> RLKs
   rate = kass_re9 * s3 - kdiss_re9 * s7
10. re10: H2O2 <=> RLKs
   rate = kass_re10 * s4 - kdiss_re10 * s7
11. re11: Heavy Metal <=> RLKs
   rate = kass_re11 * s5 - kdiss_re11 * s7
12. re12: MAPKKK [Cytosol] <=> MAPKKK (phosphorylated) [Cytosol] (active)
   rate = kass_re12 * s13 - kdiss_re12 * s14
13. re13: RLKs <=> MAPKKK [Cytosol]
   rate = kass_re13 * s7 - kdiss_re13 * s13
14. re14: LRR <=> MAPKKK [Cytosol]
   rate = kass_re14 * s8 - kdiss_re14 * s13
15. re15: CRKs <=> MAPKKK [Cytosol]
   rate = kass_re15 * s9 - kdiss_re15 * s13
16. re16: LecRK2 <=> MAPKKK [Cytosol]
   rate = kass_re16 * s10 - kdiss_re16 * s13
17. re17: MAPKKK (phosphorylated) [Cytosol] (active) <=> MAPKKK1 (phosphorylated) (active)
   rate = kass_re17 * s14 - kdiss_re17 * s15
18. re18: RLKs <=> MAPKKK1 (phosphorylated) (active)
   rate = kass_re18 * s7 - kdiss_re18 * s15
19. re19: MAPKKK (phosphorylated) [Cytosol] (active) <=> CTR1 (active)
   rate = kass_re19 * s14 - kdiss_re19 * s16
20. re20: ETR1 <=> CTR1 (active)
   rate = kass_re20 * s11 - kdiss_re20 * s16
21. re21: ETR2 <=> CTR1 (active)
   rate = kass_re21 * s12 - kdiss_re21 * s16
22. re22: MAPKK [Cytosol] <=> MAPKK (phosphorylated) [Cytosol] (active)
   rate = kass_re22 * s17 - kdiss_re22 * s18
23. re23: MAPKKK (phosphorylated) [Cytosol] (active) <=> MAPKK [Cytosol]
   rate = kass_re23 * s14 - kdiss_re23 * s17
24. re24: MAPKK (phosphorylated) [Cytosol] (active) <=> MAPKK1 (phosphorylated) (active)
   rate = kass_re24 * s18 - kdiss_re24 * s19
25. re25: MAPKK (phosphorylated) [Cytosol] (active) <=> MAPKK2 (phosphorylated) (active)
   rate = kass_re25 * s18 - kdiss_re25 * s20
26. re26: MAPKK (phosphorylated) [Cytosol] (active) <=> MAPKK3 (phosphorylated) (active)
   rate = kass_re26 * s18 - kdiss_re26 * s21
27. re27: MAPKK (phosphorylated) [Cytosol] (active) <=> MAPKK4 (phosphorylated) (active)
   rate = kass_re27 * s18 - kdiss_re27 * s22
28. re28: MAPKK (phosphorylated) [Cytosol] (active) <=> MAPKK5 (phosphorylated) (active)
   rate = kass_re28 * s18 - kdiss_re28 * s23
29. re29: MAPKK (phosphorylated) [Cytosol] (active) <=> MAPKK6 (phosphorylated) (active)
   rate = kass_re29 * s18 - kdiss_re29 * s24
30. re30: MAPKK (phosphorylated) [Cytosol] (active) <=> MAPKK7 (phosphorylated) (active)
   rate = kass_re30 * s18 - kdiss_re30 * s25
31. re31: MAPKK (phosphorylated) [Cytosol] (active) <=> MAPKK9 (phosphorylated) (active)
   rate = kass_re31 * s18 - kdiss_re31 * s26
32. re32: MAPK [Cytosol] <=> MAPK (phosphorylated) [Cytosol] (active)
   rate = kass_re32 * s27 - kdiss_re32 * s28
33. re33: MAPKK (phosphorylated) [Cytosol] (active) <=> MAPK [Cytosol]
   rate = kass_re33 * s18 - kdiss_re33 * s27
34. re34: MAPKKK1 (phosphorylated) (active) <=> MAPKK1 (phosphorylated) (active)
   rate = kass_re34 * s15 - kdiss_re34 * s19
35. re35: MAPKKK1 (phosphorylated) (active) <=> MAPKK2 (phosphorylated) (active)
   rate = kass_re35 * s15 - kdiss_re35 * s20
36. re36: CTR1 (active) <=> MAPKK9 (phosphorylated) (active)
   rate = kass_re36 * s16 - kdiss_re36 * s26
37. re37: MAPK (phosphorylated) [Cytosol] (active) <=> MAPK2 (phosphorylated) (active)
   rate = kass_re37 * s28 - kdiss_re37 * s29
38. re38: MAPK (phosphorylated) [Cytosol] (active) <=> MAPK3 (phosphorylated) (active)
   rate = kass_re38 * s28 - kdiss_re38 * s30
39. re39: MAPK (phosphorylated) [Cytosol] (active) <=> MAPK4 (phosphorylated) (active)
   rate = kass_re39 * s28 - kdiss_re39 * s31
40. re40: MAPK (phosphorylated) [Cytosol] (active) <=> MAPK6 (phosphorylated) (active)
   rate = kass_re40 * s28 - kdiss_re40 * s32
41. re41: MAPKK2 (phosphorylated) (active) <=> MAPK3 (phosphorylated) (active)
   rate = kass_re41 * s20 - kdiss_re41 * s30
42. re42: MAPKK2 (phosphorylated) (active) <=> MAPK4 (phosphorylated) (active)
   rate = kass_re42 * s20 - kdiss_re42 * s31
43. re43: MAPKK2 (phosphorylated) (active) <=> MAPK6 (phosphorylated) (active)
   rate = kass_re43 * s20 - kdiss_re43 * s32
44. re44: MAPKK9 (phosphorylated) (active) <=> MAPK3 (phosphorylated) (active)
   rate = kass_re44 * s26 - kdiss_re44 * s30
45. re45: WRKY1 [Nucleus] <=> WRKY1 (phosphorylated) [Nucleus] (active)
   rate = kass_re45 * s33 - kdiss_re45 * s34
46. re46: WRKY12 [Nucleus] <=> WRKY12 (phosphorylated) [Nucleus] (active)
   rate = kass_re46 * s35 - kdiss_re46 * s36
47. re47: WRKY8 [Nucleus] <=> WRKY8 (phosphorylated) [Nucleus] (active)
   rate = kass_re47 * s37 - kdiss_re47 * s38
48. re48: WRKY25 [Nucleus] <=> WRKY25 (phosphorylated) [Nucleus] (active)
   rate = kass_re48 * s39 - kdiss_re48 * s40
49. re49: WRKY22 [Nucleus] <=> WRKY22 (phosphorylated) [Nucleus] (active)
   rate = kass_re49 * s41 - kdiss_re49 * s42
50. re50: WRKY29 [Nucleus] <=> WRKY29 (phosphorylated) [Nucleus] (active)
   rate = kass_re50 * s43 - kdiss_re50 * s44
51. re51: WRKY33 [Nucleus] <=> WRKY33 (phosphorylated) [Nucleus] (active)
   rate = kass_re51 * s45 - kdiss_re51 * s46
52. re52: WRKY28 [Nucleus] <=> WRKY28 (phosphorylated) [Nucleus] (active)
   rate = kass_re52 * s47 - kdiss_re52 * s48
53. re53: MYB2 [Nucleus] <=> MYB2 (phosphorylated) [Nucleus] (active)
   rate = kass_re53 * s49 - kdiss_re53 * s50
54. re54: MYB4 [Nucleus] <=> MYB4 (phosphorylated) [Nucleus] (active)
   rate = kass_re54 * s51 - kdiss_re54 * s52
55. re55: MAPK2 (phosphorylated) (active) <=> WRKY8 [Nucleus]
   rate = kass_re55 * s29 - kdiss_re55 * s37
56. re56: MAPK2 (phosphorylated) (active) <=> WRKY1 [Nucleus]
   rate = kass_re56 * s29 - kdiss_re56 * s33
57. re57: MAPK3 (phosphorylated) (active) <=> WRKY12 [Nucleus]
   rate = kass_re57 * s30 - kdiss_re57 * s35
58. re58: MAPK3 (phosphorylated) (active) <=> WRKY22 [Nucleus]
   rate = kass_re58 * s30 - kdiss_re58 * s41
59. re59: MAPK3 (phosphorylated) (active) <=> WRKY28 [Nucleus]
   rate = kass_re59 * s30 - kdiss_re59 * s47
60. re60: MAPK4 (phosphorylated) (active) <=> WRKY1 [Nucleus]
   rate = kass_re60 * s31 - kdiss_re60 * s33
61. re61: MAPK4 (phosphorylated) (active) <=> WRKY33 [Nucleus]
   rate = kass_re61 * s31 - kdiss_re61 * s45
62. re62: MAPK4 (phosphorylated) (active) <=> WRKY25 [Nucleus]
   rate = kass_re62 * s31 - kdiss_re62 * s39
63. re63: MAPK6 (phosphorylated) (active) <=> WRKY28 [Nucleus]
   rate = kass_re63 * s32 - kdiss_re63 * s47
64. re64: MAPK6 (phosphorylated) (active) <=> WRKY33 [Nucleus]
   rate = kass_re64 * s32 - kdiss_re64 * s45
65. re65: MAPK6 (phosphorylated) (active) <=> WRKY12 [Nucleus]
   rate = kass_re65 * s32 - kdiss_re65 * s35
66. re66: MAPK (phosphorylated) [Cytosol] (active) <=> AP2 (active)
   rate = kass_re66 * s28 - kdiss_re66 * s56
67. re67: MAPK (phosphorylated) [Cytosol] (active) <=> MYB2 [Nucleus]
   rate = kass_re67 * s28 - kdiss_re67 * s49
68. re68: MAPK (phosphorylated) [Cytosol] (active) <=> MYB4 [Nucleus]
   rate = kass_re68 * s28 - kdiss_re68 * s51
69. re69: MAPK (phosphorylated) [Cytosol] (active) <=> MYB44 (active)
   rate = kass_re69 * s28 - kdiss_re69 * s53
70. re70: MAPK (phosphorylated) [Cytosol] (active) <=> NAC (active)
   rate = kass_re70 * s28 - kdiss_re70 * s54
71. re71: MAPK (phosphorylated) [Cytosol] (active) <=> bZIP (active)
   rate = kass_re71 * s28 - kdiss_re71 * s55
72. re72: WRKY25 (phosphorylated) [Nucleus] (active) <=> Response
   rate = kass_re72 * s40 - kdiss_re72 * s57
73. re73: MYB44 (active) <=> Response
   rate = kass_re73 * s53 - kdiss_re73 * s57
74. re74: NAC (active) <=> Response
   rate = kass_re74 * s54 - kdiss_re74 * s57
75. re75: MYB4 (phosphorylated) [Nucleus] (active) <=> Response
   rate = kass_re75 * s52 - kdiss_re75 * s57
76. re76: MYB2 (phosphorylated) [Nucleus] (active) <=> Response
   rate = kass_re76 * s50 - kdiss_re76 * s57
77. re77: AP2 (active) <=> Response
   rate = kass_re77 * s56 - kdiss_re77 * s57
78. re78: WRKY28 (phosphorylated) [Nucleus] (active) <=> Response
   rate = kass_re78 * s48 - kdiss_re78 * s57
79. re79: MAPK3 (phosphorylated) (active) <=> WRKY29 [Nucleus]
   rate = kass_re79 * s30 - kdiss_re79 * s43
80. re80: bZIP (active) <=> Response
   rate = kass_re80 * s55 - kdiss_re80 * s57
81. re81: WRKY22 (phosphorylated) [Nucleus] (active) <=> Response
   rate = kass_re81 * s42 - kdiss_re81 * s57
82. re82: WRKY29 (phosphorylated) [Nucleus] (active) <=> Response
   rate = kass_re82 * s44 - kdiss_re82 * s57
83. re83: WRKY8 (phosphorylated) [Nucleus] (active) <=> Response
   rate = kass_re83 * s38 - kdiss_re83 * s57
84. re84: WRKY12 (phosphorylated) [Nucleus] (active) <=> Response
   rate = kass_re84 * s36 - kdiss_re84 * s57
85. re85: WRKY1 (phosphorylated) [Nucleus] (active) <=> Response
   rate = kass_re85 * s34 - kdiss_re85 * s57
86. re86: WRKY33 (phosphorylated) [Nucleus] (active) <=> Response
   rate = kass_re86 * s46 - kdiss_re86 * s57

Parameters
kdiss_re1 (Dissociation constant of reaction re1) = 1 second^-1; kass_re1 (Association constant of reaction re1) = 1 second^-1; kdiss_re2 (Dissociation constant of reaction re2) = 1 second^-1; kass_re2 (Association constant of reaction re2) = 1 second^-1; kdiss_re3 (Dissociation constant of reaction re3) = 1 second^-1; kass_re3 (Association constant of reaction re3) = 1 second^-1; kdiss_re4 (Dissociation constant of reaction re4) = 1 second^-1; kass_re4 (Association constant of reaction re4) = 1 second^-1; kdiss_re5 (Dissociation constant of reaction re5) = 1 second^-1; kass_re5 (Association constant of reaction re5) = 1 second^-1; kdiss_re6 (Dissociation constant of reaction re6) = 1 second^-1; kass_re6 (Association constant of reaction re6) = 1 second^-1
kdiss_re7 (Dissociation constant of reaction re7) = 1 second^-1; kass_re7 (Association constant of reaction re7) = 1 second^-1; kdiss_re8 (Dissociation constant of reaction re8) = 1 second^-1; kass_re8 (Association constant of reaction re8) = 1 second^-1; kdiss_re9 (Dissociation constant of reaction re9) = 1 second^-1; kass_re9 (Association constant of reaction re9) = 1 second^-1; kdiss_re10 (Dissociation constant of reaction re10) = 1 second^-1; kass_re10 (Association constant of reaction re10) = 1 second^-1; kdiss_re11 (Dissociation constant of reaction re11) = 1 second^-1; kass_re11 (Association constant of reaction re11) = 1 second^-1; kdiss_re12 (Dissociation constant of reaction re12) = 1 second^-1; kass_re12 (Association constant of reaction re12) = 1 second^-1
kdiss_re13 (Dissociation constant of reaction re13) = 1 second^-1; kass_re13 (Association constant of reaction re13) = 1 second^-1; kdiss_re14 (Dissociation constant of reaction re14) = 1 second^-1; kass_re14 (Association constant of reaction re14) = 1 second^-1; kdiss_re15 (Dissociation constant of reaction re15) = 1 second^-1; kass_re15 (Association constant of reaction re15) = 1 second^-1; kdiss_re16 (Dissociation constant of reaction re16) = 1 second^-1; kass_re16 (Association constant of reaction re16) = 1 second^-1; kdiss_re17 (Dissociation constant of reaction re17) = 1 second^-1; kass_re17 (Association constant of reaction re17) = 1 second^-1; kdiss_re18 (Dissociation constant of reaction re18) = 1 second^-1; kass_re18 (Association constant of reaction re18) = 1 second^-1
kdiss_re19 (Dissociation constant of reaction re19) = 1 second^-1; kass_re19 (Association constant of reaction re19) = 1 second^-1; kdiss_re20 (Dissociation constant of reaction re20) = 1 second^-1; kass_re20 (Association constant of reaction re20) = 1 second^-1; kdiss_re21 (Dissociation constant of reaction re21) = 1 second^-1; kass_re21 (Association constant of reaction re21) = 1 second^-1; kdiss_re22 (Dissociation constant of reaction re22) = 1 second^-1; kass_re22 (Association constant of reaction re22) = 1 second^-1; kdiss_re23 (Dissociation constant of reaction re23) = 1 second^-1; kass_re23 (Association constant of reaction re23) = 1 second^-1; kdiss_re24 (Dissociation constant of reaction re24) = 1 second^-1; kass_re24 (Association constant of reaction re24) = 1 second^-1
kdiss_re25 (Dissociation constant of reaction re25) = 1 second^-1; kass_re25 (Association constant of reaction re25) = 1 second^-1; kdiss_re26 (Dissociation constant of reaction re26) = 1 second^-1; kass_re26 (Association constant of reaction re26) = 1 second^-1; kdiss_re27 (Dissociation constant of reaction re27) = 1 second^-1; kass_re27 (Association constant of reaction re27) = 1 second^-1; kdiss_re28 (Dissociation constant of reaction re28) = 1 second^-1; kass_re28 (Association constant of reaction re28) = 1 second^-1; kdiss_re29 (Dissociation constant of reaction re29) = 1 second^-1; kass_re29 (Association constant of reaction re29) = 1 second^-1; kdiss_re30 (Dissociation constant of reaction re30) = 1 second^-1; kass_re30 (Association constant of reaction re30) = 1 second^-1
kdiss_re31 (Dissociation constant of reaction re31) = 1 second^-1; kass_re31 (Association constant of reaction re31) = 1 second^-1; kdiss_re32 (Dissociation constant of reaction re32) = 1 second^-1; kass_re32 (Association constant of reaction re32) = 1 second^-1; kdiss_re33 (Dissociation constant of reaction re33) = 1 second^-1; kass_re33 (Association constant of reaction re33) = 1 second^-1; kdiss_re34 (Dissociation constant of reaction re34) = 1 second^-1; kass_re34 (Association constant of reaction re34) = 1 second^-1; kdiss_re35 (Dissociation constant of reaction re35) = 1 second^-1; kass_re35 (Association constant of reaction re35) = 1 second^-1; kdiss_re36 (Dissociation constant of reaction re36) = 1 second^-1; kass_re36 (Association constant of reaction re36) = 1 second^-1
kdiss_re37 (Dissociation constant of reaction re37) = 1 second^-1; kass_re37 (Association constant of reaction re37) = 1 second^-1; kdiss_re38 (Dissociation constant of reaction re38) = 1 second^-1; kass_re38 (Association constant of reaction re38) = 1 second^-1; kdiss_re39 (Dissociation constant of reaction re39) = 1 second^-1; kass_re39 (Association constant of reaction re39) = 1 second^-1; kdiss_re40 (Dissociation constant of reaction re40) = 1 second^-1; kass_re40 (Association constant of reaction re40) = 1 second^-1; kdiss_re41 (Dissociation constant of reaction re41) = 1 second^-1; kass_re41 (Association constant of reaction re41) = 1 second^-1; kdiss_re42 (Dissociation constant of reaction re42) = 1 second^-1; kass_re42 (Association constant of reaction re42) = 1 second^-1
kdiss_re43 (Dissociation constant of reaction re43) = 1 second^-1; kass_re43 (Association constant of reaction re43) = 1 second^-1; kdiss_re44 (Dissociation constant of reaction re44) = 1 second^-1; kass_re44 (Association constant of reaction re44) = 1 second^-1; kdiss_re45 (Dissociation constant of reaction re45) = 1 second^-1; kass_re45 (Association constant of reaction re45) = 1 second^-1; kdiss_re46 (Dissociation constant of reaction re46) = 1 second^-1; kass_re46 (Association constant of reaction re46) = 1 second^-1; kdiss_re47 (Dissociation constant of reaction re47) = 1 second^-1; kass_re47 (Association constant of reaction re47) = 1 second^-1; kdiss_re48 (Dissociation constant of reaction re48) = 1 second^-1; kass_re48 (Association constant of reaction re48) = 1 second^-1
kdiss_re49 (Dissociation constant of reaction re49) = 1 second^-1; kass_re49 (Association constant of reaction re49) = 1 second^-1; kdiss_re50 (Dissociation constant of reaction re50) = 1 second^-1; kass_re50 (Association constant of reaction re50) = 1 second^-1; kdiss_re51 (Dissociation constant of reaction re51) = 1 second^-1; kass_re51 (Association constant of reaction re51) = 1 second^-1; kdiss_re52 (Dissociation constant of reaction re52) = 1 second^-1; kass_re52 (Association constant of reaction re52) = 1 second^-1; kdiss_re53 (Dissociation constant of reaction re53) = 1 second^-1; kass_re53 (Association constant of reaction re53) = 1 second^-1; kdiss_re54 (Dissociation constant of reaction re54) = 1 second^-1; kass_re54 (Association constant of reaction re54) = 1 second^-1
kdiss_re55 (Dissociation constant of reaction re55) = 1 second^-1; kass_re55 (Association constant of reaction re55) = 1 second^-1; kdiss_re56 (Dissociation constant of reaction re56) = 1 second^-1; kass_re56 (Association constant of reaction re56) = 1 second^-1; kdiss_re57 (Dissociation constant of reaction re57) = 1 second^-1; kass_re57 (Association constant of reaction re57) = 1 second^-1; kdiss_re58 (Dissociation constant of reaction re58) = 1 second^-1; kass_re58 (Association constant of reaction re58) = 1 second^-1; kdiss_re59 (Dissociation constant of reaction re59) = 1 second^-1; kass_re59 (Association constant of reaction re59) = 1 second^-1; kdiss_re60 (Dissociation constant of reaction re60) = 1 second^-1; kass_re60 (Association constant of reaction re60) = 1 second^-1
kdiss_re61 (Dissociation constant of reaction re61) = 1 second^-1; kass_re61 (Association constant of reaction re61) = 1 second^-1; kdiss_re62 (Dissociation constant of reaction re62) = 1 second^-1; kass_re62 (Association constant of reaction re62) = 1 second^-1; kdiss_re63 (Dissociation constant of reaction re63) = 1 second^-1; kass_re63 (Association constant of reaction re63) = 1 second^-1; kdiss_re64 (Dissociation constant of reaction re64) = 1 second^-1; kass_re64 (Association constant of reaction re64) = 1 second^-1; kdiss_re65 (Dissociation constant of reaction re65) = 1 second^-1; kass_re65 (Association constant of reaction re65) = 1 second^-1; kdiss_re66 (Dissociation constant of reaction re66) = 1 second^-1; kass_re66 (Association constant of reaction re66) = 1 second^-1
kdiss_re67 (Dissociation constant of reaction re67) = 1 second^-1; kass_re67 (Association constant of reaction re67) = 1 second^-1; kdiss_re68 (Dissociation constant of reaction re68) = 1 second^-1; kass_re68 (Association constant of reaction re68) = 1 second^-1; kdiss_re69 (Dissociation constant of reaction re69) = 1 second^-1; kass_re69 (Association constant of reaction re69) = 1 second^-1; kdiss_re70 (Dissociation constant of reaction re70) = 1 second^-1; kass_re70 (Association constant of reaction re70) = 1 second^-1; kdiss_re71 (Dissociation constant of reaction re71) = 1 second^-1; kass_re71 (Association constant of reaction re71) = 1 second^-1; kdiss_re72 (Dissociation constant of reaction re72) = 1 second^-1; kass_re72 (Association constant of reaction re72) = 1 second^-1
kdiss_re73 (Dissociation constant of reaction re73) = 1 second^-1; kass_re73 (Association constant of reaction re73) = 1 second^-1; kdiss_re74 (Dissociation constant of reaction re74) = 1 second^-1; kass_re74 (Association constant of reaction re74) = 1 second^-1; kdiss_re75 (Dissociation constant of reaction re75) = 1 second^-1; kass_re75 (Association constant of reaction re75) = 1 second^-1; kdiss_re76 (Dissociation constant of reaction re76) = 1 second^-1; kass_re76 (Association constant of reaction re76) = 1 second^-1; kdiss_re77 (Dissociation constant of reaction re77) = 1 second^-1; kass_re77 (Association constant of reaction re77) = 1 second^-1; kdiss_re78 (Dissociation constant of reaction re78) = 1 second^-1; kass_re78 (Association constant of reaction re78) = 1 second^-1
kdiss_re79 (Dissociation constant of reaction re79) = 1 second^-1; kass_re79 (Association constant of reaction re79) = 1 second^-1; kdiss_re80 (Dissociation constant of reaction re80) = 1 second^-1; kass_re80 (Association constant of reaction re80) = 1 second^-1; kdiss_re81 (Dissociation constant of reaction re81) = 1 second^-1; kass_re81 (Association constant of reaction re81) = 1 second^-1; kdiss_re82 (Dissociation constant of reaction re82) = 1 second^-1; kass_re82 (Association constant of reaction re82) = 1 second^-1; kdiss_re83 (Dissociation constant of reaction re83) = 1 second^-1; kass_re83 (Association constant of reaction re83) = 1 second^-1; kdiss_re84 (Dissociation constant of reaction re84) = 1 second^-1; kass_re84 (Association constant of reaction re84) = 1 second^-1
kdiss_re85 (Dissociation constant of reaction re85) = 1 second^-1; kass_re85 (Association constant of reaction re85) = 1 second^-1; kdiss_re86 (Dissociation constant of reaction re86) = 1 second^-1; kass_re86 (Association constant of reaction re86) = 1 second^-1